A KEGG ortholog group

## Reactions catalysed
4-Chlorobiphenyl + Oxygen + NADH + H+ <=> cis-2,3-Dihydro-2,3-dihydroxy-4'-chlorobiphenyl + NAD+ (R05261)
4-Chlorobiphenyl + Oxygen + NADPH + H+ <=> cis-2,3-Dihydro-2,3-dihydroxy-4'-chlorobiphenyl + NADP+ (R05262)
Biphenyl + Oxygen + NADH + H+ <=> cis-2,3-Dihydro-2,3-dihydroxybiphenyl + NAD+ (R05263)
Biphenyl + Oxygen + NADPH + H+ <=> cis-2,3-Dihydro-2,3-dihydroxybiphenyl + NADP+ (R05264)
1,1-Dichloro-2,2-bis(4-chlorophenyl)ethylene + NADH + H+ + Oxygen <=> cis-3-[2,2-Dichloro-1-(4-chlorophenyl)vinyl]-6-chlorocyclohexa-3,5-diene-1,2-diol + NAD+ (R05475)

## Pathways
Dioxin degradation (map00621)
Metabolic pathways (map01100)
Microbial metabolism in diverse environments (map01120)
Degradation of aromatic compounds (map01220)

## Modules
Biphenyl degradation, biphenyl => 2-oxopent-4-enoate + benzoate (M00543)

## Functional classification
Enzymes > 1. Oxidoreductases > 1.18  Acting on iron-sulfur proteins as donors > 1.18.1  With NAD+ or NADP+ as acceptor > 1.18.1.3  ferredoxin---NAD+ reductase
Dioxygenases [br01602.html] > Dioxygenases in aromatic ring cleavage

This ortholog is biphenyl 2,3-dioxygenase ferredoxin reductase component.
KEGG ortholog K18088
Symbol: bphAd, bphA4, bphG
EC: 1.18.1.3

## Cross-references
COG: COG1251
GO: 0008860

## References
Erickson BD and Mondello FJ. Nucleotide sequencing and transcriptional mapping of the genes encoding biphenyl dioxygenase, a multicomponent polychlorinated-biphenyl-degrading enzyme in Pseudomonas strain LB400. J Bacteriol 174:2903-12 (1992) PMID:1569021
